Organism: Homo sapiens
Source: PhosphoSitePlus regulatory sites

Modified sites with a known effect (1):
- S181 phosphorylation: DQYPYAAsPAAAGYV | process: translation, induced | note: p53 expression | PMID 29358667

Protein: RBM24 (RNA binding motif protein 24)
UniProt: Q9BX46
